Organism: Clostridium botulinum (strain Langeland / NCTC 10281 / Type F)

Sub-pathway: (R)-pantoate from 3-methyl-2-oxobutanoate
Step 1 of 2: 3-methyl-2-oxobutanoate hydroxymethyltransferase, gene panB (CLI_0510), UniProt A7GAI6, EC 2.1.2.11
  (6R)-5,10-methylene-5,6,7,8-tetrahydrofolate + 3-methyl-2-oxobutanoate + H2O = 2-dehydropantoate + (6S)-5,6,7,8-tetrahydrofolate [RHEA:11824]
  Cofactors: Mg(2+)
  Location: Cytoplasm
  Evidence for the pathway: by sequence model

Sub-pathway: beta-alanine from L-aspartate
Step 1 of 1: Aspartate 1-decarboxylase, gene panD (CLI_0508), UniProt A7GAI4, EC 4.1.1.11
  L-aspartate + H(+) = beta-alanine + CO2 [RHEA:19497]
  Cofactors: pyruvate
  Location: Cytoplasm
  Evidence for the pathway: by sequence model

Sub-pathway: (R)-pantothenate from (R)-pantoate and beta-alanine
Step 1 of 1: Pantothenate synthetase, gene panC (CLI_0509), UniProt A7GAI5, EC 6.3.2.1
  (R)-pantoate + beta-alanine + ATP = (R)-pantothenate + AMP + diphosphate + H(+) [RHEA:10912]
  Location: Cytoplasm
  Evidence for the pathway: by sequence model

Pathway: (R)-pantothenate biosynthesis (cofactor biosynthesis) in Clostridium botulinum (strain Langeland / NCTC 10281 / Type F).
